Arginine
Homo sapiens, Comparative Toxicogenomics Database, MeSH D001120

Interactions in context:
- Arginine inhibits the reaction [H3B-120 inhibits the reaction [arsenite results in increased expression of ACTA2 protein]] (PMID 38703806)
- APP protein mutant form results in decreased abundance of Arginine (PMID 39172838)
- PF-06840003 inhibits the reaction [APP protein mutant form results in decreased abundance of Arginine] (PMID 39172838)
- Arginine inhibits the reaction [Iron-Dextran Complex results in increased expression of CASP3 protein modified form] (PMID 32135237)
- Arginine inhibits the reaction [Iron-Dextran Complex results in decreased activity of CAT protein] (PMID 32135237)
- Arginine inhibits the reaction [H3B-120 inhibits the reaction [arsenite results in increased expression of COL1A1 protein]] (PMID 38703806)
- Arginine inhibits the reaction [H3B-120 inhibits the reaction [arsenite results in increased expression of COL3A1 protein]] (PMID 38703806)
- Arginine inhibits the reaction [Iron-Dextran Complex results in decreased expression of DDAH2 protein] (PMID 32135237)
- Arginine inhibits the reaction [[Iron-Dextran Complex results in decreased expression of DDAH2 protein] which results in increased abundance of N,N-dimethylarginine] (PMID 32135237)
- MAPT protein mutant form results in decreased abundance of Arginine (PMID 39172838)
- PF-06840003 inhibits the reaction [MAPT protein mutant form results in decreased abundance of Arginine] (PMID 39172838)
- Arginine inhibits the reaction [Iron-Dextran Complex results in decreased phosphorylation of NOS3 protein] (PMID 32135237)
- Arginine inhibits the reaction [H3B-120 inhibits the reaction [arsenite results in increased expression of VIM protein]] (PMID 38703806)

Effects on cell and tissue processes:
- [arsenite affects amino acid metabolic process] which results in increased abundance of Arginine, in Fetus, Lung, Cell Line (PMID 38703806)
- [bufalin affects amino acid metabolic process] which results in increased abundance of Arginine, in A549 Cells (PMID 36924737)
- CPS1 protein affects the reaction [[arsenite affects amino acid metabolic process] which results in increased abundance of Arginine], in Fetus, Lung, Cell Line (PMID 38703806)
- H3B-120 inhibits the reaction [[arsenite affects amino acid metabolic process] which results in increased abundance of Arginine], in Fetus, Lung, Cell Line (PMID 38703806)
- [Methotrexate affects amino acid metabolic process] which results in increased abundance of Arginine, in Lymphocytes, Cell Line, Tumor (PMID 36531023)
- [[Air Pollutants results in increased abundance of [Particulate Matter co-treated with Nitrogen Dioxide]] which affects arginine metabolic process] which affects the abundance of Arginine, in Serum (PMID 35091019)
- [Propofol affects arginine metabolic process] which results in increased abundance of Arginine, in Ovary, Cell Line, Tumor (PMID 36207479)
- Arginine promotes the reaction [sodium arsenite results in increased cell chemotaxis], in Colon, Cell Line, Tumor (PMID 36989763)
- [[Vehicle Emissions results in increased abundance of Air Pollutants] which affects cellular metabolic process] which affects the abundance of Arginine, in Lung (PMID 37141245)
- [Malathion results in increased glutamine family amino acid metabolic process] which affects the metabolism of Arginine, in Hep G2 Cells (PMID 30673264)
- Arginine inhibits the reaction [Iron-Dextran Complex results in increased lipid oxidation], in Human Umbilical Vein Endothelial Cells (PMID 32135237)
- Arginine inhibits the reaction [[Iron-Dextran Complex results in increased lipid oxidation] which results in increased abundance of Malondialdehyde], in Human Umbilical Vein Endothelial Cells (PMID 32135237)
- Arginine inhibits the reaction [H3B-120 inhibits the reaction [arsenite results in increased myofibroblast contraction]], in Fetus, Lung, Cell Line (PMID 38703806)
- Arginine inhibits the reaction [Iron-Dextran Complex results in increased negative regulation of cell population proliferation], in Human Umbilical Vein Endothelial Cells (PMID 32135237)
- Arginine inhibits the reaction [Iron-Dextran Complex results in increased negative regulation of glutathione peroxidase activity], in Human Umbilical Vein Endothelial Cells (PMID 32135237)
- Arginine inhibits the reaction [Iron-Dextran Complex results in increased negative regulation of mitochondrial membrane potential], in Human Umbilical Vein Endothelial Cells (PMID 32135237)
- Arginine inhibits the reaction [Iron-Dextran Complex results in decreased negative regulation of nitric oxide biosynthetic process], in Human Umbilical Vein Endothelial Cells (PMID 32135237)
- Arginine inhibits the reaction [Iron-Dextran Complex results in increased negative regulation of superoxide dismutase activity], in Human Umbilical Vein Endothelial Cells (PMID 32135237)
- Arginine results in increased negative regulation of toxin transport, in MCF-7 Cells (PMID 28174119)
- [Arginine results in increased negative regulation of toxin transport] which results in decreased import of beta-N-methylamino-L-alanine, in MCF-7 Cells (PMID 28174119)
- Arginine inhibits the reaction [Iron-Dextran Complex results in increased positive regulation of apoptotic process], in Human Umbilical Vein Endothelial Cells (PMID 32135237)
- Arginine inhibits the reaction [Iron-Dextran Complex results in increased positive regulation of cytolysis], in Human Umbilical Vein Endothelial Cells (PMID 32135237)
- Arginine inhibits the reaction [Iron-Dextran Complex results in increased positive regulation of mitochondrial membrane permeability involved in apoptotic process], in Human Umbilical Vein Endothelial Cells (PMID 32135237)
- Arginine inhibits the reaction [Iron-Dextran Complex results in increased positive regulation of reactive oxygen species biosynthetic process], in Human Umbilical Vein Endothelial Cells (PMID 32135237)
